A compound

Properties
Formula: C16H31NO10S3
Exact mass: 493.111
Mol weight: 493.613

Classification
Phytochemical compounds > Amino acid related compounds > Glucosinolates > Glucosinolates derived from methionine

This compound is Glucohirsutin.
KEGG compound C17271
Also called: 8-Methylsulfinyloctyl glucosinolate

Cross-references
PubChem: 96023676
ChEBI: 80998
NIKKAJI: J435.287D
